Universal ribosomal protein uL16
Organism: Homo sapiens
Source: UniProt family, family

Members (3):
1. MRPL16, RPL10, RPL10L